Zinc (part 3 of 4)
Rattus norvegicus, Comparative Toxicogenomics Database, MeSH D015032

- Zinc inhibits the reaction [Zinc deficiency results in decreased expression of SLC6A4 mRNA] (PMID 16140947)
- [Calcium co-treated with Zinc] affects the reaction [monoisoamyl-2,3-dimercaptosuccinate affects the reaction [sodium arsenite results in decreased activity of SOD1 protein]] (PMID 24184500)
- [Calcium co-treated with Zinc] affects the reaction [sodium arsenite results in decreased activity of SOD1 protein] (PMID 24184500)
- Dexamethasone inhibits the reaction [Zinc deficiency results in increased activity of SOD1 protein] (PMID 10381190)
- Thyroxine inhibits the reaction [Zinc deficiency results in increased activity of SOD1 protein] (PMID 10381190)
- Zinc affects the reaction [sodium arsenite results in decreased activity of SOD1 protein] (PMID 24184500)
- [Zinc co-treated with Chromium] results in increased activity of SOD1 protein (PMID 19459437)
- [Zinc co-treated with Iron co-treated with Calcium] inhibits the reaction [lead acetate results in decreased expression of SOD1 protein] (PMID 22534743)
- [Zinc deficiency co-treated with Chromium] results in increased activity of SOD1 protein (PMID 19459437)
- [alpha-Tocopherol co-treated with beta Carotene co-treated with Ascorbic Acid co-treated with Zinc co-treated with Sodium Selenite] results in decreased expression of SOD2 mRNA (PMID 23859036)
- [Calcium co-treated with Zinc] affects the reaction [monoisoamyl-2,3-dimercaptosuccinate affects the reaction [sodium arsenite results in decreased activity of SOD2 protein]] (PMID 24184500)
- [Calcium co-treated with Zinc] affects the reaction [sodium arsenite results in decreased activity of SOD2 protein] (PMID 24184500)
- Zinc affects the reaction [sodium arsenite results in decreased activity of SOD2 protein] (PMID 24184500)
- [Zinc co-treated with Iron co-treated with Calcium] inhibits the reaction [lead acetate results in decreased expression of SOD2 protein] (PMID 22534743)
- Zinc inhibits the reaction [Diethylhexyl Phthalate results in decreased expression of SOX2 protein] (PMID 35841924)
- Zinc deficiency affects the phosphorylation of and results in increased expression of STAT1 protein (PMID 28086195)
- Zinc deficiency results in decreased activity of and affects the localization of STAT1 protein (PMID 28086195)
- Zinc deficiency results in decreased phosphorylation of and affects the localization of STAT3 protein (PMID 28086195)
- Zinc inhibits the reaction [Zinc deficiency results in decreased expression of STS mRNA] (PMID 16140947)
- Zinc inhibits the reaction [Diethylhexyl Phthalate results in decreased expression of TBR1 protein] (PMID 35841924)
- [Zinc binds to Curcumin] which affects the expression of TGFB1 mRNA (PMID 19589337)
- Zinc inhibits the reaction [Streptozocin results in increased expression of TGFB1 mRNA] (PMID 31009641)
- Zinc inhibits the reaction [Zinc deficiency results in decreased expression of TGM2 mRNA] (PMID 16140947)
- Paraquat promotes the reaction [Zinc results in decreased expression of TH protein] (PMID 32060784)
- Zinc promotes the reaction [Paraquat results in decreased expression of TH protein] (PMID 32060784)
- Zinc inhibits the reaction [Zinc deficiency results in increased expression of TMPRSS11D mRNA] (PMID 16140947)
- Paraquat promotes the reaction [Zinc results in increased expression of TNF protein] (PMID 32060784)
- [Selenium co-treated with Zinc] inhibits the reaction [[Lead co-treated with Cadmium co-treated with Mercury co-treated with Arsenic] results in increased expression of TNF protein] (PMID 37676925)
- [Zinc binds to Curcumin] inhibits the reaction [Ethanol results in increased expression of TNF mRNA] (PMID 22465177)
- Zinc inhibits the reaction [[efavirenz co-treated with Lamivudine co-treated with Tenofovir] results in increased expression of TNF protein] (PMID 36309141)
- Zinc inhibits the reaction [[Lead co-treated with Cadmium co-treated with Mercury co-treated with Arsenic] results in increased expression of TNF protein] (PMID 37676925)
- Zinc inhibits the reaction [Streptozocin results in increased expression of TNF mRNA] (PMID 31009641)
- Zinc promotes the reaction [Paraquat results in increased expression of TNF protein] (PMID 32060784)
- [Zinc Sulfate results in increased abundance of Zinc] inhibits the reaction [Sodium Benzoate results in increased expression of TNF protein] (PMID 39106537)
- [Taurine binds to Zinc] inhibits the reaction [Doxorubicin results in decreased expression of UGT1A1 mRNA] (PMID 26335259)
- [Taurine binds to Zinc] which results in decreased expression of UGT1A1 mRNA (PMID 26335259)
- [Taurine binds to Zinc] inhibits the reaction [Doxorubicin results in decreased expression of UGT2B1 mRNA] (PMID 26335259)
- [Taurine binds to Zinc] which results in increased expression of UGT2B1 mRNA (PMID 26335259)
- Zinc inhibits the reaction [Indomethacin results in increased activity of XDH protein] (PMID 12566098)

Effects on cell and tissue processes:
- [zinc chloride results in increased abundance of Zinc] inhibits the reaction [[[sodium arsenite results in increased abundance of Arsenic] which affects acetylcholine metabolic process] which results in increased abundance of Acetylcholine], in Cerebral Cortex (PMID 29233033)
- [zinc chloride results in increased abundance of Zinc] inhibits the reaction [[[sodium arsenite results in increased abundance of Arsenic] which affects acetylcholine metabolic process] which results in increased abundance of Acetylcholine], in Cerebellum (PMID 29233033)
- [zinc chloride results in increased abundance of Zinc] inhibits the reaction [[[sodium arsenite results in increased abundance of Arsenic] which affects acetylcholine metabolic process] which results in increased abundance of Acetylcholine], in Hippocampus (PMID 29233033)
- Zinc inhibits the reaction [[efavirenz co-treated with Lamivudine co-treated with Tenofovir] results in increased adenosine deaminase activity], in Plasma (PMID 36309141)
- Zinc inhibits the reaction [[efavirenz co-treated with Lamivudine co-treated with Tenofovir] results in increased adenosine deaminase activity], in Liver (PMID 36309141)
- [Zinc co-treated with Vitamin E co-treated with Ascorbic Acid] inhibits the reaction [sodium arsenite results in increased alkaline phosphatase activity], in Brain (PMID 23619517)
- Zinc inhibits the reaction [Streptozocin results in increased alkaline phosphatase activity], in Intestine, Small (PMID 31009641)
- Paraquat promotes the reaction [[Zinc affects amino acid metabolic process] which results in decreased abundance of 3,4-Dihydroxyphenylacetic Acid], in Corpus Striatum (PMID 32060784)
- Zinc affects amino acid metabolic process, in Corpus Striatum (PMID 32060784)
- [Zinc affects amino acid metabolic process] which results in decreased abundance of 3,4-Dihydroxyphenylacetic Acid, in Corpus Striatum (PMID 32060784)
- Zinc promotes the reaction [[Paraquat affects amino acid metabolic process] which results in decreased abundance of 3,4-Dihydroxyphenylacetic Acid], in Corpus Striatum (PMID 32060784)
- Zinc inhibits the reaction [Streptozocin results in decreased aminopeptidase activity], in Intestine, Small (PMID 31009641)
- [Zinc co-treated with Selenium] inhibits the reaction [Streptozocin results in increased apoptotic process], in Testis (PMID 32233808)
- Zinc results in increased apoptotic process, in Embryonic Structures, Prosencephalon, Neurons, Cells, Cultured (PMID 11331359)
- [Zinc Sulfate results in increased abundance of Zinc] inhibits the reaction [Streptozocin results in increased arginase activity], in Liver (PMID 32864810)
- Zinc results in increased ATP-activated inward rectifier potassium channel activity, in Pancreas, Insulin-Secreting Cells, Islets of Langerhans, Cell Line (PMID 15613469)
- [Zinc co-treated with Copper co-treated with Manganese co-treated with Potassium Dichromate co-treated with Nickel co-treated with Cadmium co-treated with Lead co-treated with Mercury] affects bile acid metabolic process, in Liver (PMID 30090589)
- [[Zinc co-treated with Copper co-treated with Manganese co-treated with Potassium Dichromate co-treated with Nickel co-treated with Cadmium co-treated with Lead co-treated with Mercury] affects bile acid metabolic process] which results in increased abundance of Bile Acids and Salts, in Liver (PMID 30090589)
- [[Taurine binds to Zinc] which co-treated with poly(N-vinylpyrrolidine)] results in decreased bilirubin transport, in Serum (PMID 27501764)
- [[[Taurine binds to Zinc] which co-treated with poly(N-vinylpyrrolidine)] results in decreased bilirubin transport] which results in decreased abundance of Bilirubin, in Serum (PMID 27501764)
- Paraquat promotes the reaction [[Zinc affects carboxylic acid metabolic process] which results in decreased abundance of Homovanillic Acid], in Corpus Striatum (PMID 32060784)
- Zinc affects carboxylic acid metabolic process, in Corpus Striatum (PMID 32060784)
- [Zinc affects carboxylic acid metabolic process] which results in decreased abundance of Homovanillic Acid, in Corpus Striatum (PMID 32060784)
- Zinc promotes the reaction [[Paraquat affects carboxylic acid metabolic process] which results in decreased abundance of Homovanillic Acid], in Corpus Striatum (PMID 32060784)
- Acetylcysteine inhibits the reaction [Zinc results in increased cell death], in Astrocytes, Cells, Cultured (PMID 11880902)
- Ascorbic Acid inhibits the reaction [Zinc results in increased cell death], in Astrocytes, Cells, Cultured (PMID 11880902)
- Glutathione inhibits the reaction [Zinc results in increased cell death], in Astrocytes, Cells, Cultured (PMID 11880902)
- [[sodium arsenite results in increased abundance of Arsenic] which co-treated with Zinc deficiency] results in increased cell death, in Insulin-Secreting Cells, Cell Line, Tumor (PMID 31542844)
- Zinc results in increased cell death, in Astrocytes, Cells, Cultured (PMID 11880902)
- Zinc results in increased cell death, in Neuroglia, Cell Line, Tumor (PMID 11880902)
- [sodium arsenite results in increased abundance of Arsenic] promotes the reaction [Zinc deficiency results in decreased cellular metabolic process], in Insulin-Secreting Cells, Cell Line, Tumor (PMID 31542844)
- Zinc deficiency results in decreased cellular metabolic process, in Insulin-Secreting Cells, Cell Line, Tumor (PMID 31542844)
- [Methionine co-treated with Thiamine co-treated with Niacinamide co-treated with alpha-Tocopherol co-treated with Zinc] inhibits the reaction [[Isoniazid co-treated with Rifampin co-treated with Ethambutol co-treated with Pyrazinamide] results in increased cellular response to DNA damage stimulus], in Testis, Cell Nucleus (PMID 27919644)
- [Zinc co-treated with Selenium co-treated with Acetylcysteine] inhibits the reaction [dimethyl mercury results in increased cellular response to DNA damage stimulus], in Liver (PMID 20688495)
- [Zinc co-treated with Selenium co-treated with Acetylcysteine] inhibits the reaction [dimethyl mercury results in increased cellular response to DNA damage stimulus], in Kidney (PMID 20688495)
- [Zinc co-treated with Selenium co-treated with Acetylcysteine] inhibits the reaction [dimethyl mercury results in increased cellular response to DNA damage stimulus], in Brain (PMID 20688495)
- [N,N,N',N'-tetrakis(2-pyridylmethyl)ethylenediamine binds to Zinc] inhibits the reaction [tetrabromobisphenol A results in decreased cellular zinc ion homeostasis], in Cerebellar Cortex, Neurons, Cells, Cultured (PMID 28919410)
- [Thiram affects cellular zinc ion homeostasis] which results in increased abundance of Zinc, in Thymus Gland, Lymphocytes (PMID 26026913)
- [Zinc Oxide results in decreased cellular zinc ion homeostasis] which results in increased abundance of Zinc, in Macrophages, Alveolar, Cell Line (PMID 33205376)
- [Zineb affects cellular zinc ion homeostasis] which results in increased abundance of Zinc, in Thymus Gland, Lymphocytes (PMID 26026913)
- [Ziram affects cellular zinc ion homeostasis] which results in increased abundance of Zinc, in Thymus Gland, Lymphocytes (PMID 26026913)
- 4-(4-chlorophenyl)-3-methylbut-3-en-2-oxime inhibits the reaction [Zinc results in increased channel activity], in Ganglia, Neurons (PMID 20133428)
- Zinc results in increased channel activity, in Ganglia, Neurons (PMID 20133428)
- Zinc inhibits the reaction [Streptozocin results in increased cholesterol biosynthetic process], in Intestine, Small (PMID 31009641)
- [[Taurine binds to Zinc] which co-treated with poly(N-vinylpyrrolidine)] results in increased cholesterol homeostasis, in Serum (PMID 27501764)
- [[[Taurine binds to Zinc] which co-treated with poly(N-vinylpyrrolidine)] results in increased cholesterol homeostasis] which results in decreased abundance of Cholesterol, in Serum (PMID 27501764)
- Zinc inhibits the reaction [[[efavirenz co-treated with Lamivudine co-treated with Tenofovir] affects cholesterol homeostasis] which results in increased abundance of Cholesterol], in Plasma (PMID 36309141)
- Zinc inhibits the reaction [[[efavirenz co-treated with Lamivudine co-treated with Tenofovir] affects cholesterol homeostasis] which results in increased abundance of Cholesterol], in Liver (PMID 36309141)
- [Aluminum co-treated with Lead co-treated with Mercury co-treated with Manganese co-treated with Zinc co-treated with Selenium] results in increased detection of oxidative stress, in Cerebellum (PMID 37415728)
- [[Aluminum co-treated with Lead co-treated with Mercury co-treated with Manganese co-treated with Zinc co-treated with Selenium] results in increased detection of oxidative stress] which results in increased abundance of Malondialdehyde, in Cerebellum (PMID 37415728)
- Paraquat promotes the reaction [[Zinc results in increased detection of oxidative stress] which results in decreased abundance of Glutathione], in Neostriatum (PMID 32060784)
- Paraquat promotes the reaction [[Zinc results in increased detection of oxidative stress] which results in increased abundance of Lipid Peroxides], in Neostriatum (PMID 32060784)
- Paraquat promotes the reaction [[Zinc results in increased detection of oxidative stress] which results in increased protein oxidation], in Neostriatum (PMID 32060784)
- Zinc deficiency results in increased detection of oxidative stress, in Embryo, Mammalian, Cerebral Cortex (PMID 28086195)
- Zinc promotes the reaction [[Paraquat results in increased detection of oxidative stress] which results in decreased abundance of Glutathione], in Neostriatum (PMID 32060784)
- Zinc promotes the reaction [[Paraquat results in increased detection of oxidative stress] which results in increased abundance of Lipid Peroxides], in Neostriatum (PMID 32060784)
- Zinc promotes the reaction [[Paraquat results in increased detection of oxidative stress] which results in increased protein oxidation], in Neostriatum (PMID 32060784)
- Zinc results in increased detection of oxidative stress, in Neostriatum (PMID 32060784)
- [Zinc results in increased detection of oxidative stress] which results in decreased abundance of Glutathione, in Neostriatum (PMID 32060784)
- [Zinc results in increased detection of oxidative stress] which results in increased abundance of Lipid Peroxides, in Neostriatum (PMID 32060784)
- [Zinc results in increased detection of oxidative stress] which results in increased protein oxidation, in Neostriatum (PMID 32060784)
- Zinc inhibits the reaction [Streptozocin results in increased D-glutamyltransferase activity], in Intestine, Small (PMID 31009641)
- [Zinc co-treated with Selenium] inhibits the reaction [Streptozocin results in increased DNA catabolic process, endonucleolytic], in Testis (PMID 32233808)
- [Zinc co-treated with Selenium] inhibits the reaction [[Streptozocin affects DNA modification] which results in increased abundance of 8-Hydroxy-2'-Deoxyguanosine], in Testis (PMID 32233808)
- Paraquat promotes the reaction [[Zinc affects dopamine metabolic process] which results in decreased abundance of Dopamine], in Corpus Striatum (PMID 32060784)
- Zinc affects dopamine metabolic process, in Corpus Striatum (PMID 32060784)
- [Zinc affects dopamine metabolic process] which results in decreased abundance of Dopamine, in Corpus Striatum (PMID 32060784)
- Zinc promotes the reaction [[Paraquat affects dopamine metabolic process] which results in decreased abundance of Dopamine], in Corpus Striatum (PMID 32060784)
- [Selenium co-treated with Zinc] inhibits the reaction [[Lead co-treated with Cadmium co-treated with Mercury co-treated with Arsenic] affects drinking behavior] (PMID 37676925)
- Zinc inhibits the reaction [[Lead co-treated with Cadmium co-treated with Mercury co-treated with Arsenic] affects drinking behavior] (PMID 37676925)
- [Zinc co-treated with Iron co-treated with Calcium] inhibits the reaction [lead acetate affects erythrocyte homeostasis], in Blood (PMID 22534743)
- [zinc chloride results in increased abundance of Zinc] inhibits the reaction [[sodium arsenite results in increased abundance of Arsenic] which results in decreased exploration behavior] (PMID 29233033)
- Zinc inhibits the reaction [[Streptozocin affects fatty acid biosynthetic process] which results in increased abundance of Palmitic Acid], in Intestines (PMID 31009641)
- Zinc inhibits the reaction [[Streptozocin affects fatty acid biosynthetic process] which results in increased abundance of stearic acid], in Intestines (PMID 31009641)
- [Selenium co-treated with Zinc] inhibits the reaction [[Lead co-treated with Cadmium co-treated with Mercury co-treated with Arsenic] affects feeding behavior] (PMID 37676925)
- Zinc inhibits the reaction [[Lead co-treated with Cadmium co-treated with Mercury co-treated with Arsenic] affects feeding behavior] (PMID 37676925)
- [Zinc Sulfate results in increased abundance of Zinc] inhibits the reaction [Sodium Benzoate results in decreased flagellated sperm motility], in Testis, Spermatozoa (PMID 39106537)
- [Zinc Sulfate results in increased abundance of Zinc] inhibits the reaction [[Sodium Benzoate results in decreased follicle-stimulating hormone secretion] which results in decreased secretion of FSHB protein], in Serum (PMID 39106537)
- [Zinc Sulfate results in increased abundance of Zinc] inhibits the reaction [[Streptozocin affects fucose metabolic process] which results in increased abundance of Fucose], in Liver (PMID 32864810)
- [Zinc affects glucose homeostasis] which results in decreased abundance of Glucose, in Blood (PMID 36309141)
- Zinc inhibits the reaction [[[efavirenz co-treated with Lamivudine co-treated with Tenofovir] affects glucose homeostasis] which results in increased abundance of Glucose], in Blood (PMID 36309141)
- Zinc inhibits the reaction [[Streptozocin affects glucose homeostasis] which results in increased abundance of Glucose], in Blood (PMID 27609014)
- [Methionine co-treated with Thiamine co-treated with Niacinamide co-treated with alpha-Tocopherol co-treated with Zinc] inhibits the reaction [[Isoniazid co-treated with Rifampin co-treated with Ethambutol co-treated with Pyrazinamide] results in decreased glutathione biosynthetic process], in Testis (PMID 27919644)
- [Zinc co-treated with Selenium co-treated with Acetylcysteine] inhibits the reaction [dimethyl mercury results in decreased glutathione biosynthetic process], in Liver (PMID 20688495)
- [Zinc co-treated with Selenium co-treated with Acetylcysteine] inhibits the reaction [dimethyl mercury results in decreased glutathione biosynthetic process], in Kidney (PMID 20688495)
- [Zinc co-treated with Selenium co-treated with Acetylcysteine] inhibits the reaction [dimethyl mercury results in decreased glutathione biosynthetic process], in Brain (PMID 20688495)
- Zinc inhibits the reaction [Streptozocin results in decreased glutathione biosynthetic process], in Intestine, Small (PMID 31009641)
- [Selenium co-treated with Zinc] inhibits the reaction [[[Lead co-treated with Cadmium co-treated with Mercury co-treated with Arsenic] affects glutathione metabolic process] which results in decreased abundance of Glutathione], in Liver (PMID 37676925)
- [Taurine binds to Zinc] inhibits the reaction [Doxorubicin results in increased glutathione metabolic process], in Liver (PMID 26335259)
- [Taurine binds to Zinc] inhibits the reaction [[Doxorubicin results in increased glutathione metabolic process] which results in decreased abundance of Glutathione], in Liver (PMID 26335259)
- Zinc inhibits the reaction [[[Lead co-treated with Cadmium co-treated with Mercury co-treated with Arsenic] affects glutathione metabolic process] which results in decreased abundance of Glutathione], in Liver (PMID 37676925)
- [Calcium co-treated with Zinc] affects the reaction [monoisoamyl-2,3-dimercaptosuccinate affects the reaction [sodium arsenite results in decreased glutathione peroxidase activity]], in Cerebral Cortex (PMID 24184500)
- [Calcium co-treated with Zinc] affects the reaction [monoisoamyl-2,3-dimercaptosuccinate affects the reaction [sodium arsenite results in decreased glutathione peroxidase activity]], in Cerebellum (PMID 24184500)
- [Calcium co-treated with Zinc] affects the reaction [monoisoamyl-2,3-dimercaptosuccinate affects the reaction [sodium arsenite results in decreased glutathione peroxidase activity]], in Hippocampus (PMID 24184500)
- [Calcium co-treated with Zinc] affects the reaction [sodium arsenite results in decreased glutathione peroxidase activity], in Cerebral Cortex (PMID 24184500)
- [Calcium co-treated with Zinc] affects the reaction [sodium arsenite results in decreased glutathione peroxidase activity], in Cerebellum (PMID 24184500)
- [Calcium co-treated with Zinc] affects the reaction [sodium arsenite results in decreased glutathione peroxidase activity], in Hippocampus (PMID 24184500)
- Zinc affects the reaction [sodium arsenite results in decreased glutathione peroxidase activity], in Cerebral Cortex (PMID 24184500)
- Zinc affects the reaction [sodium arsenite results in decreased glutathione peroxidase activity], in Cerebellum (PMID 24184500)
- Zinc affects the reaction [sodium arsenite results in decreased glutathione peroxidase activity], in Hippocampus (PMID 24184500)
- Zinc inhibits the reaction [Streptozocin results in decreased glutathione peroxidase activity], in Intestine, Small (PMID 31009641)
- [Zinc Sulfate results in increased abundance of Zinc] inhibits the reaction [Streptozocin results in decreased glutathione peroxidase activity], in Liver (PMID 32864810)
- [Zinc Sulfate results in increased abundance of Zinc] which results in decreased glutathione peroxidase activity, in Liver (PMID 32864810)
- [Calcium co-treated with Zinc] affects the reaction [monoisoamyl-2,3-dimercaptosuccinate affects the reaction [sodium arsenite results in increased glutathione transferase activity]], in Cerebral Cortex (PMID 24184500)
- [Calcium co-treated with Zinc] affects the reaction [monoisoamyl-2,3-dimercaptosuccinate affects the reaction [sodium arsenite results in increased glutathione transferase activity]], in Cerebellum (PMID 24184500)
- [Calcium co-treated with Zinc] affects the reaction [monoisoamyl-2,3-dimercaptosuccinate affects the reaction [sodium arsenite results in increased glutathione transferase activity]], in Hippocampus (PMID 24184500)
- [Calcium co-treated with Zinc] affects the reaction [sodium arsenite results in increased glutathione transferase activity], in Cerebral Cortex (PMID 24184500)
- [Calcium co-treated with Zinc] affects the reaction [sodium arsenite results in increased glutathione transferase activity], in Cerebellum (PMID 24184500)
- [Calcium co-treated with Zinc] affects the reaction [sodium arsenite results in increased glutathione transferase activity], in Hippocampus (PMID 24184500)
- Zinc affects the reaction [sodium arsenite results in increased glutathione transferase activity], in Cerebral Cortex (PMID 24184500)
- Zinc affects the reaction [sodium arsenite results in increased glutathione transferase activity], in Cerebellum (PMID 24184500)
- Zinc affects the reaction [sodium arsenite results in increased glutathione transferase activity], in Hippocampus (PMID 24184500)
- [Zinc Sulfate results in increased abundance of Zinc] inhibits the reaction [Streptozocin results in decreased glutathione transferase activity], in Liver (PMID 32864810)
- [Zinc Sulfate results in increased abundance of Zinc] which results in decreased glutathione transferase activity, in Liver (PMID 32864810)
- [Zinc co-treated with Iron co-treated with Calcium] inhibits the reaction [lead acetate affects hemoglobin metabolic process], in Blood (PMID 22534743)
- [Zinc Sulfate results in increased abundance of Zinc] inhibits the reaction [[Streptozocin affects hexose metabolic process] which results in increased abundance of Hexosamines], in Liver (PMID 32864810)
- [Zinc Sulfate results in increased abundance of Zinc] inhibits the reaction [[Streptozocin affects hexose metabolic process] which results in increased abundance of Hexoses], in Liver (PMID 32864810)
- [tributyltin affects import into cell] which results in decreased uptake of Zinc, in Testis (PMID 28707438)
- [[Taurine binds to Zinc] which co-treated with poly(N-vinylpyrrolidine)] results in decreased intrahepatic bile duct development, in Liver (PMID 27501764)
- Zinc deficiency results in decreased iron ion homeostasis, in Liver (PMID 24024381)
- Zinc deficiency results in decreased iron ion homeostasis, in Serum (PMID 24024381)
- [Zinc deficiency results in decreased iron ion homeostasis] which results in decreased abundance of Iron, in Serum (PMID 24024381)
- [Zinc deficiency results in decreased iron ion homeostasis] which results in increased abundance of Iron, in Liver (PMID 24024381)
- Zinc results in decreased iron ion homeostasis, in Liver (PMID 24024381)
- Zinc results in decreased iron ion homeostasis, in Spleen (PMID 24024381)
- Zinc results in decreased iron ion homeostasis, in Serum (PMID 24024381)
- [Zinc results in decreased iron ion homeostasis] which results in decreased abundance of Iron, in Liver (PMID 24024381)
- [Zinc results in decreased iron ion homeostasis] which results in decreased abundance of Iron, in Spleen (PMID 24024381)
- [Zinc results in decreased iron ion homeostasis] which results in decreased abundance of Iron, in Serum (PMID 24024381)
- Zinc inhibits the reaction [SLC39A8 protein results in increased iron ion import across plasma membrane], in HEK293 Cells (PMID 22898811)
- Zinc inhibits the reaction [SLC39A8 protein results in increased iron ion import across plasma membrane], in Oocytes (PMID 22898811)
- [Zinc co-treated with Selenium co-treated with Acetylcysteine] inhibits the reaction [dimethyl mercury results in increased lactate dehydrogenase activity], in Blood (PMID 20688495)
- Zinc inhibits the reaction [Streptozocin results in decreased L-ascorbic acid biosynthetic process], in Intestine, Small (PMID 31009641)
